Pathway figure: Current scheme of queuosine incorporation in tRNAs
Paper: Genetic Analysis Identifies a Function for the queC (ybaX) Gene Product at an Initial Step in the Queuosine Biosynthetic Pathway in Escherichia coli. Rahul Gaur, et al. J Bacteriol. 2005 Oct;187(20):6893-6901. PMC1251624, F1

Caption: Current scheme of queuosine incorporation in tRNAs. The involvement of various proteins at different steps in the pathway and the E. coli strains deficient at these steps are shown. Transformation of GTP to preQ0 at the first step in the pathway is shown by an open arrow. This transformation may involve additional proteins (such as QueD and QueE []) or may represent a multistep process.
